MNXR205385: reaction in the MetaNetX namespace

Reaction: (7Z)-hexadecenoyl-CoA (MNXM1101255) + (S)-carnitine (MNXM1105736) = CoA (MNXM727276) + (2E)-hexadecenoylcarnitine (MNXM9167)
Mass and charge balanced.

The same reaction in each source database:
- VMH HMR_2633: L-Carnitine + 7Z-Hexadecenoyl Coenzyme A => Coenzyme A + trans-Hexadec-2-enoyl carnitine
- VMH HMR_2635: L-Carnitine + 7Z-Hexadecenoyl Coenzyme A => Coenzyme A + trans-Hexadec-2-enoyl carnitine
- VMH HMR_2806: L-Carnitine + 7Z-Hexadecenoyl Coenzyme A => Coenzyme A + trans-Hexadec-2-enoyl carnitine
